EC 2.7.11.26, tau-protein kinase (SABIO-RK enzyme)
Other names: ATP:[tau-protein] O-phosphotransferase; ATP:tau-protein O-hosphotransferase; brain protein kinase PK40erk; cdk5/p20; CDK5/p23; glycogen synthase kinase-3beta; GSK; protein tau kinase; STK31; tau kinase; [tau-protein] kinase; tau-protein kinase I; tau-protein kinase II; tau-tubulin kinase; TPK; TPK I; TPK II; TTK
Class: Transferases > Transferring phosphorous-containing groups > Protein-serine/threonine kinases

Reactions measured:
- ATP + Peptide <-> ADP + Phosphopeptide